MprA regulon
Erwinia amylovora ATCC 49946, RegPrecise 3

Biological process: Multidrug resistance
Effector: 2,4-Dinitrophenol; Carbonyl cyanide m-chlorophenylhydrazone
Regulator family: MarR
Regulator locus tag: EAM_2603
Regulog: MprA - Enterobacteriales
Regulator type: Transcription factor
Regulation mode: repressor
Size: 5 genes in 2 operons
Method: comparative genomics reconstruction; positions are relative to the first gene's start codon

Regulated operons:
Operon acrA-acrB
  Site: ATTTGCGAATGTATGTACTATA at -98 (score 6.3)
  acrA (EAM_1017): acriflavin resistance protein A
  acrB (EAM_1016): acriflavin resistance protein B
Operon mprA-emrA-emrB
  Site: ATTAATCACCATCATTATTATA at -51 (score 5.2)
  mprA (EAM_2603): Transcriptional repressor mprA (EmrR protein)
  emrA (EAM_2604): multidrug resistance protein A
  emrB (EAM_2605): multidrug resistance protein B
